# phenylalanine
Type: small molecule
Organism: Homo sapiens
Identifier: CHEBI:28044

Targets:
- phenylalanine (small molecule) up-regulates the quantity of AminoAcids (stimulus). PMID 29259120
- phenylalanine (small molecule) down-regulates the activity of GCHFR by chemical inhibition. PMID 11361142
- phenylalanine (small molecule) up-regulates the quantity of Phe-tRNA(Phe) (small molecule) as its precursor. PMID 20223217
- phenylalanine (small molecule) up-regulates the quantity of tyrosine (small molecule) as its precursor. NBK536726